Organism: Lactobacillus salivarius subsp. salivarius UCC118
Source: RegPrecise 3
Regulator type: RNA regulatory element
Size: 3 genes in 3 operons
Method: comparative genomics reconstruction; positions are relative to the first gene's start codon

Regulated operons:
Operon tyrT
  Element: TCTTATTAATGATTT... at -317 (score 58.2)
  tyrT (LSL_0855): Predicted tyrosine transporter, NhaC family
Operon tyrS
  Element: TATTAAAGCGATGAA... at -242 (score 107.3)
  tyrS (LSL_1366): Tyrosyl-tRNA synthetase (EC 6.1.1.1) ## cluster 1
Operon tyrT
  Element: TAATTCTAATGGAAC... at -305 (score 78.1)
  tyrT (LSL_0931): Predicted tyrosine transporter, NhaC family

Regulon: T-box(Tyr) regulon
Biological process: Amino acid metabolism
Effector: Tyr-tRNA
Regulator family: RF00230
Regulog: T-box(Tyr) - Lactobacillaceae
